MNXR145415: L-lactoyl-CoA dehydratase

Reaction: acryloyl-CoA + H2O = (S)-lactoyl-CoA
Mass and charge balanced.
Compounds:
- acryloyl-CoA (MNXM1364005; chebi:57367), C24H34N7O17P3S, charge -4, SMILES C=CC(=O)SCCNC(=O)CCNC(=O)[C@H](O)C(C)(C)COP(=O)([O-])OP(=O)([O-])OC[C@H]1O[C@@H](N2C=NC3=C2N=CN=C3N)[C@H](O)[C@@H]1OP(=O)([O-])[O-]
- H2O (WATER; mnx:WATER), H2O, charge 0, SMILES [H]O[H]
- (S)-lactoyl-CoA (MNXM726795; chebi:231528), C24H36N7O18P3S, charge -4, SMILES C[C@H](O)C(=O)SCCNC(=O)CCNC(=O)[C@H](O)C(C)(C)COP(=O)([O-])OP(=O)([O-])OC[C@H]1O[C@@H](N2C=NC3=C2N=CN=C3N)[C@H](O)[C@@H]1OP(=O)([O-])[O-]
EC numbers: 4.2.1; 4.2.1.54 (lactoyl-CoA dehydratase)

The same reaction in each source database:
- MetaCyc RXN-781 (L-lactoyl-CoA dehydratase): (S)-lactoyl-CoA = acryloyl-CoA + H2O
- ModelSEED rxn02123 (Lactoyl-CoA hydro-lyase; L-lactoyl-CoA dehydratase; R02963): Lactoyl-CoA = H2O + Acrylyl-CoA
